One subsystem of Koduru2022 - Lactococcus lactis subsp. cremoris MG1363 (BioModels MODEL2210190011), a genome-scale metabolic model of Lactococcus lactis: 12 reactions and 12 genes.

- Butanoyl-CoA + H + Nicotinamide adenine dinucleotide reduced ⇌ Butanal + Coenzyme_A + NAD+ in the cytosol. butyraldehyde:NAD+ oxidoreductase (CoA-acetylating) (EC 1.2.1.10), encoded by COBRAProtein7 [LLMG_RS12215].
- (R)-Acetoin + Coenzyme_A + NAD+ → Acetaldehyde + Acetyl_CoA + H + Nicotinamide adenine dinucleotide reduced in the cytosol. acetoin dehydrogenase complex, E1 component, beta subunit (EC 2.3.1.190), encoded by COBRAProtein399 [LLMG_RS00405].
- 2_Oxobutanoate + H + Pyruvate → S 2 Aceto 2 hydroxybutanoate + CO2 in the cytosol. 2 aceto 2 hydroxybutanoate synthase (EC 2.2.1.6), encoded by COBRAProtein18 [LLMG_RS06630].
- 2 methylbutanoyl p + ADP → 2 methyl butanoic acid + ATP in the cytosol. 2 methylbutanoyl p acyl kinase (EC 2.7.2.1), encoded by COBRAProtein19 [LLMG_RS11480] or COBRAProtein20 [LLMG_RS11485].
- 2_Methylbutanal + H2O + NAD+ ⇌ 2 methyl butanoic acid + 2 H + Nicotinamide adenine dinucleotide reduced in the cytosol. 2 methylbutanal dehydrogenase acid forming (EC 1.1.1.1), no gene assigned.
- ADP + isovaleryl_phosphate → 3 methylbutanoic acid + ATP in the cytosol. isovaleryl p acyl kinase (EC 2.7.2.1), encoded by COBRAProtein19 [LLMG_RS11480] or COBRAProtein20 [LLMG_RS11485].
- ADP + isobutyryl_phosphate → 2 methylpropanoic acid + ATP in the cytosol. isobutyryl p acyl kinase (EC 2.7.2.1), encoded by COBRAProtein19 [LLMG_RS11480] or COBRAProtein20 [LLMG_RS11485].
- (S)-2-Acetolactate + H → (R)-Acetoin + CO2 in the cytosol. acetolactate decarboxylase (EC 4.1.1.5), encoded by COBRAProtein22 [LLMG_RS07390] or COBRAProtein21 [LLMG_RS06465].
- (R)-Acetoin + NAD+ ⇌ Diacetyl + H + Nicotinamide adenine dinucleotide reduced in the cytosol. acetoin dehydrogenase (EC 1.1.1.303), encoded by COBRAProtein36 [LLMG_RS08260] or COBRAProtein35 [LLMG_RS01745].
- (R,R)-2,3-Butanediol + NAD+ ⇌ (R)-Acetoin + H + Nicotinamide adenine dinucleotide reduced in the cytosol. R R butanediol dehydrogenase (EC 1.1.1.4), encoded by COBRAProtein116 [LLMG_RS08265].
- 2-methylbutanol + NAD+ ⇌ 2_Methylbutanal + H + Nicotinamide adenine dinucleotide reduced in the cytosol. alcohol dehydrogenase (2-Methylbutanol) (EC 1.1.1.1), encoded by COBRAProtein71 [LLMG_RS04865] or COBRAProtein72 [LLMG_RS09270] or COBRAProtein7 [LLMG_RS12215].
- 3_methylbutanal + H + Nicotinamide adenine dinucleotide reduced ⇌ 3-methylbutanol + NAD+ in the cytosol. 3-methylbutanol dehydrogenase (EC 1.1.1.1), encoded by COBRAProtein71 [LLMG_RS04865] or COBRAProtein72 [LLMG_RS09270] or COBRAProtein7 [LLMG_RS12215].

Genes: COBRAProtein7, COBRAProtein18, COBRAProtein19, COBRAProtein20, COBRAProtein22, COBRAProtein21, COBRAProtein36, COBRAProtein35, COBRAProtein71, COBRAProtein72, COBRAProtein116, COBRAProtein399

Subsystem: Butanoate metabolism